dTDP-4-amino-2,4-dideoxy-beta-L-xylose
KEGG compound C21354

## Properties
Formula: C15H25N3O13P2
Exact mass: 517.0863
Mol weight: 517.32

## Reactions
dTDP-4-amino-2,4-dideoxy-beta-L-xylose + 2-Oxoglutarate <=> dTDP-4-oxo-2-deoxy-beta-L-xylose + L-Glutamate (R11475, EC 2.6.1.-)
S-Adenosyl-L-methionine + dTDP-4-amino-2,4-dideoxy-beta-L-xylose <=> S-Adenosyl-L-homocysteine + dTDP-4-methylamino-2,4-dideoxy-beta-L-xylose (R11476, EC 2.1.1.-)

## Pathways
Polyketide sugar unit biosynthesis (map00523)
Biosynthesis of secondary metabolites (map01110)

## Cross-references
PubChem: 328082922
